Pathway figure: Pathway overview for AsA biosynthesis in plants
Paper: The Myo‐inositol pathway does not contribute to ascorbic acid synthesis. E. Ivanov Kavkova, et al. Plant Biol (Stuttg). 2019 Jan;21(Suppl Suppl 1):95-102. PMC6492119, F1

Caption: Pathway overview for AsA biosynthesis in plants. The d‐Man/l‐Gal pathway (left) is the dominant route to AsA in plants. The mammalian‐like pathway (middle) has been debated for many years and is addressed in this paper. The salvage pathway (right) contributes to cell wall polymers in many plants. ①: myo‐inositol oxygenase (MIOX); ②: glucuronokinase; ③: glucuronate reductase; ④: l‐galactono‐1,4‐lactone dehydrogenase (GLDH); ⑤: gulono‐1,4‐lactone oxidase.
